A human disease entry

Pathogens
Toxoplasma gondii

Drugs
Sulfadiazine
Pyrimethamine

The disease described above: Toxoplasmosis
KEGG disease H00435
Category: Parasitic infectious disease

Toxoplasmosis is a worldwide infection caused by the intracellular parasite Toxoplasma gondii. The majority of horizontal transmissions to humans is caused either by the ingestion of tissue cysts in infected meat or by the ingestion of soil, water, or food contaminated with sporulated oocysts derived from the environment or, less frequently, directly from feline feces. The parasite usually causes asymptomatic infection but in immunocompromised individuals, it can result in fatal disease with encephalitis. Transmission can also occur vertically. Congenital infection causes spontaneous abortion or serious defects such as hydrocephalus, chorioretinitis, and intracranial calcification in infants.

Disease pathway maps
Toxoplasmosis (hsa05145)

Classification
Human diseases in ICD-11 classification > 01 Certain infectious or parasitic diseases > Parasitic diseases > Nonintestinal protozoal diseases > 1F57  Toxoplasmosis
Genome-based classification of infectious diseases > Parasitic infections (protists) > Infections caused by Alveolates

Comment
Definitive host: Felis silvestris catus

Cross-references
ICD-11: 1F57
MeSH: D014123

References
Hosseini SA et al. Human toxoplasmosis: a systematic review for genetic diversity of Toxoplasma gondii in clinical samples. Epidemiol Infect 1-9 (2018) doi:10.1017/S0950268818002947
